Reaction: Thiobenzamide S-oxide (MNXM1104803) + H(+) (MNXM1) + O2 (MNXM735438) + NADPH (MNXM738702) = NADP(+) (MNXM5) + Thiobenzamide S,S-dioxide (MNXM7800) + H2O (WATER)
Mass and charge balanced.
Compounds:
- Thiobenzamide S-oxide (MNXM1104803; chebi:80420), C7H7NOS, charge 0, SMILES NC(=S=O)C1=CC=CC=C1
- H(+) (MNXM1; mnx:PROTON), H, charge 1, SMILES [H+]
- O2 (MNXM735438; chebi:15379), O2, charge 0, SMILES O=O
- NADPH (MNXM738702; chebi:57783), C21H26N7O17P3, charge -4, SMILES NC(=O)C1=CN([C@@H]2O[C@H](COP(=O)([O-])OP(=O)([O-])OC[C@H]3O[C@@H](N4C=NC5=C4N=CN=C5N)[C@H](OP(=O)([O-])[O-])[C@@H]3O)[C@@H](O)[C@H]2O)C=CC1
- NADP(+) (MNXM5; chebi:58349), C21H25N7O17P3, charge -3, SMILES NC(=O)C1=CC=C[N+]([C@@H]2O[C@H](COP(=O)([O-])OP(=O)([O-])OC[C@H]3O[C@@H](N4C=NC5=C4N=CN=C5N)[C@H](OP(=O)([O-])[O-])[C@@H]3O)[C@@H](O)[C@H]2O)=C1
- Thiobenzamide S,S-dioxide (MNXM7800; chebi:80422), C7H7NO2S, charge 0, SMILES N=C(C1=CC=CC=C1)S(=O)O
- H2O (WATER; mnx:WATER), H2O, charge 0, SMILES [H]O[H]

The same reaction in each source database:
- KEGG: Thiobenzamide S-oxide + NADPH + H+ + Oxygen <=> Thiobenzamide S,S-dioxide + NADP+ + H2O
- ModelSEED: NADPH + O2 + H+ + Thiobenzamide S-oxide = H2O + NADP + Thiobenzamide S,S-dioxide

Names: R07837
EC numbers: 1.14.13.-
Source identifiers: KEGG R07837, ModelSEED rxn07628
MetaNetX MNXR111422
